Operon: yxaJ to yxaL operon
Species: Bacillus subtilis 168
Database: SubtiWiki

Genes in order:
1. yxaJ (BSU_39950): unknown
2. yxaL (BSU_39940): unknown

Repressed by: abrB, dnaA, rok
